A human disease entry

[Genes]
  (CONRIBA) CLCN6 (chloride voltage-gated channel 6)

Name of this disease: Childhood-onset neurodegeneration with hypotonia, respiratory insufficiency, and brain imaging abnormalities
KEGG disease H02740
Category: Nervous system disease

Childhood-onset neurodegeneration with hypotonia, respiratory insufficiency, and brain imaging abnormalities (CONRIBA) is a rare early-onset neurodegeneration caused by gain-of-function mutations in CLCN6. CLCN6 encodes a H(+)/Cl(-) exchanger that is predominantly found in late endosomes of the nervous system.

[Classification]
  Human diseases in ICD-11 classification > 08 Diseases of the nervous system > Other disorders of the nervous system > 8E4Y  Other specified disorders of the nervous system

[Cross-references]
  ICD-11: 8E4Y
  OMIM: 619173

[References]
  Polovitskaya MM et al. A Recurrent Gain-of-Function Mutation in CLCN6, Encoding the ClC-6 Cl(-)/H(+)-Exchanger, Causes Early-Onset Neurodegeneration. Am J Hum Genet 107:1062-1077 (2020) doi:10.1016/j.ajhg.2020.11.004
